Equation: [(1->4)-beta-D-mannuronosyl](n) = [alginate](n)
Left side:
- [(1->4)-beta-D-mannuronosyl](n): POLYMER:11270; formula H2O(C6H7O6)n, charge (0)(-1)n; polymer of CHEBI:85311
Right side:
- [alginate](n): POLYMER:11264; formula H2O(C6H7O6)n, charge (0)(-1)n; polymer of CHEBI:58187
Status: approved, chemically balanced.

Enzymes curated in Swiss-Prot (12 proteins, 5 organisms):
- Azotobacter vinelandii: algG (P70805; experimental; PMID:8830682); algE5 (Q44492; by similarity); algE4 (Q44493; experimental; PMID:10212201); algE1 (Q44494; experimental; PMID:9812987); algE2 (Q44495; experimental; PMID:8188585); algE3 (Q44496; by similarity); algE7 (Q9ZFG9; experimental; PMID:9864314, PMID:11390391); algE6 (Q9ZFH0; experimental; PMID:9864314)
- Pseudomonas aeruginosa (strain ATCC 15692 / DSM 22644 / CIP 104116 / JCM 14847 / LMG 12228 / 1C / PRS 101 / PAO1): algG (Q51371; experimental; PMID:15968068, PMID:16866359, PMID:8144447)
- Pseudomonas fluorescens: algG (P59828; experimental; PMID:11707327)
- Pseudomonas syringae pv. tomato (strain ATCC BAA-871 / DC3000): algG (Q887Q3; experimental; PMID:24398681)
- Pseudomonas putida (strain ATCC 47054 / DSM 6125 / CFBP 8728 / NCIMB 11950 / KT2440): algG (Q88NC9; by similarity)

Literature: PMID:15968068, PMID:8144447, PMID:11707327, PMID:12581364, PMID:24398681

Enzyme classification: EC 5.1.3.37, mannuronan 5-epimerase
Cross-references: KEGG R08693
Comment: Alginate is a linear copolymer macromolecule composed of homopolymeric blocks of 1right4-linked beta-D-mannuronic acid and alpha-L-guluronic acid residues, covalently linked together in different sequences or blocks.
Rhea entry RHEA:45572.
